# DNA-directed RNA polymerase
Organism: Homo sapiens
Source: UniProt keyword, keyword

Members (37):
1. CRCP, POLR1A, POLR1B, POLR1C, POLR1D, POLR1E, POLR1F, POLR1G, POLR1H, POLR2A, POLR2B, POLR2C, POLR2D, POLR2E, POLR2F, POLR2G, POLR2H, POLR2I, POLR2J, POLR2J2, POLR2J3, POLR2K, POLR2L, POLR2M, POLR3A, POLR3B, POLR3C, POLR3D, POLR3E, POLR3F, POLR3G, POLR3H, POLR3K, POLRMT, PRIM1, PRIMPOL, RPAP1